Reaction: tRNA(Val) (MNXM1137643) + L-valine (MNXM199) + ATP (MNXM3) = L-Valyl-tRNA(Val) (MNXM1137644) + diphosphate (MNXM11) + H(+) (MNXM1) + AMP (MNXM728294)
Mass and charge balanced.
Compounds:
- tRNA(Val) (MNXM1137643; sabiorkM:3833), C20H29N5O16P2*2, charge 0, SMILES [*]C1OC(CO)C(OP(=O)(O)OCC2OC([*])C(O)C2OP(=O)(O)OCC2OC(N3C=NC4=C(N)N=CN=C43)C(O)C2O)C1O
- L-valine (MNXM199; chebi:57762), C5H11NO2, charge 0, SMILES CC(C)[C@H]([NH3+])C(=O)[O-]
- ATP (MNXM3; chebi:30616), C10H12N5O13P3, charge -4, SMILES NC1=NC=NC2=C1N=CN2[C@@H]1O[C@H](COP(=O)([O-])OP(=O)([O-])OP(=O)([O-])[O-])[C@@H](O)[C@H]1O
- L-Valyl-tRNA(Val) (MNXM1137644; sabiorkM:3854), C25H38N6O17P2*2, charge 0, SMILES [*]C1OC(CO)C(OP(=O)(O)OCC2OC([*])C(O)C2OP(=O)(O)OCC2OC(N3C=NC4=C(N)N=CN=C43)C(OC(=O)C(N)C(C)C)C2O)C1O
- diphosphate (MNXM11; chebi:33019), HO7P2, charge -3, SMILES [H]OP(=O)([O-])OP(=O)([O-])[O-]
- H(+) (MNXM1; mnx:PROTON), H, charge 1, SMILES [H+]
- AMP (MNXM728294; chebi:456215), C10H12N5O7P, charge -2, SMILES NC1=NC=NC2=C1N=CN2[C@@H]1O[C@H](COP(=O)([O-])[O-])[C@@H](O)[C@H]1O

The same reaction in each source database:
- SABIO-RK: ATP + L-Valine + tRNA(Val) = Diphosphate + AMP + L-Valyl-tRNA(Val)

Names: valine--tRNA ligase
EC numbers: 6.1.1.9 (valine--tRNA ligase)
Source identifiers: SABIO-RK 416
MetaNetX MNXR195365
